Organism: Mycobacterium avium 104
Source: RegPrecise 3
Regulator type: Transcription factor
Regulation mode: repressor
Size: 4 genes in 3 operons
Method: comparative genomics reconstruction; positions are relative to the first gene's start codon

Regulated operons:
Operon COG2331
  Site: CTAGCACTTGACACGCTAGAGTGCTAA at -55 (score 6.8)
  COG2331 (MAV_1100): Conserved hypothetical protein
Operon groL2
  Sites: CTTGCACTCGGCATGGGCGAGTGCTAA at -177 (score 6.7); TTGGCACTCGCGACCAGTGAGTGCTAG at -143 (score 6.6)
  groL2 (MAV_4707): Heat shock protein 60 family chaperone GroEL
Operon groS-groL
  Site: CTAGCACTCGCATGTATAGAGTGCTAG at -160 (score 7)
  groS (MAV_4366): Heat shock protein 60 family co-chaperone GroES
  groL (MAV_4365): Heat shock protein 60 family chaperone GroEL

Regulon: HrcA regulon
Biological process: Heat shock response
Effector: Heat shock
Regulator family: HrcA
Regulator locus tag: MAV_2022
Regulog: HrcA - Mycobacteriaceae
